MNXR204271: reaction in the MetaNetX namespace

Reaction: H(+) (MNXM1) [side 1] + ADP (MNXM40333) [side 1] + Atorvastatin-acyl-glucuronide / G2 (MNXM744658) [side 1] + phosphate (MNXM9) [side 1] = ATP (MNXM3) [side 1] + Atorvastatin-acyl-glucuronide / G2 (MNXM744658) [side 2] + H2O (WATER) [side 1]
Mass and charge balanced. Transport between compartments.

The same reaction in each source database:
- VMH ATVACYLGLUCabc: Water [cytosol] + ATP [cytosol] + atorvastatin-acyl-glucuronide / G2 [extracellular] => h [cytosol] + ADP [cytosol] + hydrogenphosphate [cytosol] + atorvastatin-acyl-glucuronide / G2 [cytosol]
